Pathway: dimethylallyl diphosphate biosynthesis
Organism: Escherichia coli O157:H7

Class: Isoprenoid biosynthesis

Sub-pathway: dimethylallyl diphosphate from (2E)-4-hydroxy-3-methylbutenyl diphosphate
Step 1 of 1: 4-hydroxy-3-methylbut-2-enyl diphosphate reductase, gene ispH (Z0034), UniProt P62625, EC 1.17.7.4
  isopentenyl diphosphate + 2 oxidized [2Fe-2S]-[ferredoxin] + H2O = (2E)-4-hydroxy-3-methylbut-2-enyl diphosphate + 2 reduced [2Fe-2S]-[ferredoxin] + 2 H(+) [RHEA:24488]
  dimethylallyl diphosphate + 2 oxidized [2Fe-2S]-[ferredoxin] + H2O = (2E)-4-hydroxy-3-methylbut-2-enyl diphosphate + 2 reduced [2Fe-2S]-[ferredoxin] + 2 H(+) [RHEA:24825]
  Cofactors: [4Fe-4S] cluster
  Function: Catalyzes the conversion of 1-hydroxy-2-methyl-2-(E)-butenyl 4-diphosphate (HMBPP) into a mixture of isopentenyl diphosphate (IPP) and dimethylallyl diphosphate (DMAPP). Acts in the terminal step of the DOXP/MEP pathway for isoprenoid precursor biosynthesis.
  Evidence for the pathway: by sequence model

Sub-pathway: dimethylallyl diphosphate from isopentenyl diphosphate
Step 1 of 1: Isopentenyl-diphosphate Delta-isomerase, gene idi (Z4227), UniProt Q8XD58, EC 5.3.3.2
  isopentenyl diphosphate = dimethylallyl diphosphate [RHEA:23284]
  Cofactors: Mg(2+), Mn(2+)
  Location: Cytoplasm
  Evidence for the pathway: by sequence model
